Targeting type IG phosphatidylinositol phosphate kinase overcomes oxaliplatin resistance in colorectal cancer
Targeting type Iγ phosphatidylinositol phosphate kinase overcomes oxaliplatin resistance in colorectal cancer. Minhao Yu, et al. Theranostics. 2022;12(9):4386-4398. PMC9169372, F7

Mechanism model for PIPKIγ-mediated oxaliplatin resistance in CRC. PIPKIγ is frequently expressed in CRC cells with oxaliplatin resistance. Highly expressed PIPKIγ induces the activation of the NF-κB signaling pathway and subsequent transcription of PD-L1 in CRC cells. Then, PD-L1 is packaged into the exosomes and transferred to the oxaliplatin-sensitive CRC cells, which display lower expression of PIPKIγ. PD-L1 finally contributes to oxaliplatin resistance though modulation of DNA damage response. Hijacking PIPKIγ-exosomal PD-L1 axis with UNC3230, Bay11-7082, or GW4869 largely reverses oxaliplatin resistance in CRC cells.

Automatic matches of the figure's words to Homo sapiens gene names (unchecked): MRE11, BRCA1, RAD50
